A human signalling or metabolic network element (an asterisk marks a variant)

## Definition
THF+DMG -- DMGDH -> MTHF+Sarcosine

## Steps
1) THF+DMG (Tetrahydrofolate+N, N-Dimethylglycine) is converted or moved to MTHF+Sarcosine (5, 10-Methylenetetrahydrofolate+Sarcosine) by DMGDH.

## Metabolites
Tetrahydrofolate (C00101)
N,N-Dimethylglycine (C01026)
5,10-Methylenetetrahydrofolate (C00143)
Sarcosine (C00213)

## Genes
DMGDH; dimethylglycine dehydrogenase (GeneID 29958)

Name of this network: Demethylation of dimethylglycine
KEGG network element N01867, Homo sapiens
Type: Reference

## Network maps
Folate metabolism (nt06038)

## Pathways
One carbon pool by folate (hsa00670)
Glycine, serine and threonine metabolism (hsa00260)

## References
Augustin P et al. Structure and biochemical properties of recombinant human dimethylglycine dehydrogenase and comparison to the disease-related H109R variant. FEBS J 283:3587-3603 (2016) doi:10.1111/febs.13828
